DDX3X in FMDV and PRRSV infection
DDX3X and virus interactions: functional diversity and antiviral strategies. Shengming Ma, et al. Front Microbiol. 2025;16(NA). PMC12213741, F6

Mechanisms of DDX3X in FMDV and PRRSV infection. (A) FMDV utilizes IRES-mediated translation, where DDX3X forms a complex with RPL13 to enhance 80S ribosome recruitment and strengthen eIF3e/eIF3j-IRES binding, thereby promoting viral protein synthesis. Concurrently, the viral protease 3Cpro cleaves DDX3X to induce its degradation, impairing host antiviral responses by suppressing NF-κB and IFN-β signaling pathways. (B) PRRSV upregulates DDX3X expression, which facilitates viral replication by inducing ferroptosis through downregulation of GPX4 and upregulation of ACSL3, among other genes. This dysregulation of cellular redox balance creates a favorable environment for viral propagation. (C) PRV infection induces DDX3X translocation from neuronal soma to axons, where it interacts with kinesin KIF1A to facilitate anterograde viral particle transport

Candidate Homo sapiens genes, from OCR of the figure and alias matching: DDX3X, RPL13, GPX4, EIF3J, EIF3E, ACSL3, NCOA4, STEAP3, PRY
